Canrenoic Acid
organism not stated, Comparative Toxicogenomics Database, MeSH D002191

Canrenoic Acid results in decreased activity of protein:
- NR3C2 (PMID 30298849)

Effects on cell and tissue processes:
- Canrenoic Acid results in decreased regulation of blood pressure, in Cardiovascular System (PMID 7792794)
- Canrenoic Acid inhibits the reaction [Ouabain results in increased vasoconstriction], in Cardiovascular System (PMID 7792794)
